MCA1 (SGD:S000005723)
GO-CAM causal activity model. Organism: Saccharomyces cerevisiae S288C.

Annotated activities:
- MCA1 has calcium-dependent cysteine-type endopeptidase activity [mutant phenotype: PMID 22761449]
- MCA1 has calcium-dependent cysteine-type endopeptidase activity; input DDI1 [direct assay: PMID 29363267]
- MCA1 acts in protein quality control for misfolded or incompletely synthesized proteins [mutant phenotype: PMID 20624963]
- MCA1 acts in apoptotic process [direct assay: PMID 11983181]
Other statements:
- MCA1 (located in cytosol) [direct assay: PMID 24855027]
- MCA1 (located in nucleus) [direct assay: PMID 12062425]